Organism: Geobacter sulfurreducens (strain ATCC 51573 / DSM 12127 / PCA)

Sub-pathway: AMP from IMP
Step 1 of 2: Adenylosuccinate synthetase, gene purA (GSU3308), UniProt Q747F9, EC 6.3.4.4
  IMP + L-aspartate + GTP = N(6)-(1,2-dicarboxyethyl)-AMP + GDP + phosphate + 2 H(+) [RHEA:15753]
  Cofactors: Mg(2+)
  Location: Cytoplasm
  Function: Plays an important role in the de novo pathway of purine nucleotide biosynthesis. Catalyzes the first committed step in the biosynthesis of AMP from IMP.
  Evidence for the pathway: by sequence model

Pathway: AMP biosynthesis via de novo pathway (purine metabolism) in Geobacter sulfurreducens (strain ATCC 51573 / DSM 12127 / PCA).
